Pathway figure: Elements and machinery of non-coding RNAs: toward their taxonomy
Paper: Elements and machinery of non-coding RNAs: toward their taxonomy. Tetsuro Hirose, et al. EMBO Rep. 2014 May;15(5):489-507. PMC4210095, F2

Caption: (A) miRNAs are transcribed as long pri-miRNAs containing hairpin structures as an RNA element (i, red). The hairpin structure is cleaved by the nuclear RNase III enzyme Drosha at the stem (ii, dark blue) and by the cytoplasmic RNaseIII enzyme Dicer at the loop (ii, light blue), generating a ~22-nt miRNA/miRNA* duplex (ii, asterisk). The duplex is loaded into AGO proteins (iii, orange) and the passenger strand (miRNA*) is ejected from AGO, producing mature RISC containing the guide strand (miRNA) as an RNP machinery. RISC binds mRNAs containing the seed-matched sites and recruits GW182/TNRC6 (light green) and CCR4–NOT complex (dark green) to induce translation repression, deadenylation, and mRNA decay (iv). (B) In the siRNA pathway, long double-stranded RNAs act as an RNA element (i, red), which is recognized and cleaved by Dicer (ii, light blue), producing ~21-nt double-stranded siRNAs (ii, asterisk). Upon loading of the siRNAs duplex into catalytic AGO (iii, yellow), the passenger strand is expelled and mature RISC containing the guide strand is formed as an RNP machinery. RISC mediates RNAi by cleaving perfectly complementary target RNAs (iv). (C) Primary piRNAs are transcribed from piRNA clusters as long, single-stranded piRNA precursor transcripts that harbor unknown or no apparent RNA elements (i). piRNA precursor transcripts are processed by nucleases including Zucchini (ii, turquois), generating piRNA precursors of intermediate size (ii, asterisk). The cleaved RNA containing uridine at the 5′ end is preferentially loaded into a PIWI protein (iii, yellow-green) followed by 3′ end trimming by a Trimmer (blue). The resultant piRNA-containing RISC acts as an RNP machinery and silences transposon RNAs by post-transcriptional cleavage and transcriptional silencing (iv). (D) During secondary piRNA biogenesis, RNA sequences that are complementary to primary piRNAs act as RNA elements (i, red) and are cleaved by primary piRNA-containing PIWI (e.g., Aub; ii, green). The cleaved RNA fragments (ii, asterisk), which tend to have adenine at the 10th base, are loaded into another PIWI protein (e.g., Ago3; blue) and mature into secondary piRNAs by 3′ end trimming (iii). Cleavage of the original piRNA precursor transcript by the secondary piRNA drives the ping-pong cycle of the piRNA amplification loop (iv). (E–G) crRNAs are transcribed as long CRISPR transcripts (pre-CRISPR) containing repetitive sequences as RNA elements (i, red). The repeat is cleaved by specific Cas6 nucleases (types I and III) or tracrRNA and RNaseIII (type II) (ii, turquois and purple, respectively). Cleaved crRNAs containing a protospacer and a part of the repeat (ii, asterisk) may be trimmed by unknown nucleases and form a complex with effector Cas proteins (iii) that act as an RNP machinery with sequence-specific nuclease activity (iv).
